TRNA-queuosine biosynthesis in Agrobacterium fabrum (strain C58 / ATCC 33970) (Agrobacterium tumefaciens (strain C58))

Class: tRNA modification

Member: S-adenosylmethionine:tRNA ribosyltransferase-isomerase, gene queA (Atu1678), UniProt Q8UES7, EC 2.4.99.17
  7-aminomethyl-7-carbaguanosine(34) in tRNA + S-adenosyl-L-methionine = epoxyqueuosine(34) in tRNA + adenine + L-methionine + 2 H(+) [RHEA:32155]
  Location: Cytoplasm
  Function: Transfers and isomerizes the ribose moiety from AdoMet to the 7-aminomethyl group of 7-deazaguanine (preQ1-tRNA) to give epoxyqueuosine (oQ-tRNA).
  Evidence for the pathway: by sequence model
Member: NADPH-dependent 7-cyano-7-deazaguanine reductase, gene queF (Atu2273), UniProt Q8UD54, EC 1.7.1.13
  7-aminomethyl-7-carbaguanine + 2 NADP(+) = 7-cyano-7-carbaguanine + 2 NADPH + 3 H(+) [RHEA:13409]
  Location: Cytoplasm
  Function: Catalyzes the NADPH-dependent reduction of 7-cyano-7-deazaguanine (preQ0) to 7-aminomethyl-7-deazaguanine (preQ1).
  Evidence for the pathway: by sequence model
Member: Queuine tRNA-ribosyltransferase, gene tgt (Atu1677), UniProt Q8UES8, EC 2.4.2.29
  7-aminomethyl-7-carbaguanine + guanosine(34) in tRNA = 7-aminomethyl-7-carbaguanosine(34) in tRNA + guanine [RHEA:24104]
  Evidence for the pathway: by sequence model
